Pathway figure: KEGG pathway (pathways in cancer) analysis with predicated target genes from downregulated miRNAs
Paper: Oncomirs miRNA-221/222 and Tumor Suppressors miRNA-199a/195 Are Crucial miRNAs in Liver Cancer: A Systematic Analysis. Yanhu Li, et al. Dig Dis Sci. 2016;61(8):2315-2327. PMC4943968, F4
Possible Homo sapiens genes, matched automatically to the figure's text: RAD21, SMAD2, SMAD3, E2F4, MDM2, SKP2, BUB1, BUB3, PCNA, CDC25A, CDK2, CDK1, CDK7, CDC6, CDC45, MYT1, CDH1, DBF4, ORC1, ORC3, ORC5

Caption: KEGG pathway (pathways in cancer) analysis with predicated target genes from downregulated miRNAs. These pathways in cancer are a combination of many different but relevant pathways, such as MAPK signaling pathway, mTOR signaling pathway, and apoptosis signaling pathway. Green boxes with red star represent the potential genes targeted by selected miRNAs
